Caption: Proposed pathway of methyl benzoate biosynthesis in H. coronarium. Enzymatic steps with coordinated gene expression in H. coronarium are shown in blue. Broken arrows represent hypothetical steps not yet described in plant. BALD, benzaldehyde dehydrogenase; BSMT, benzoic acid/salicylic acid carboxyl methyltransferases; CHD, cinnamoyl-CoA hydratase/dehydrogenase; CTS/PXA1, COMATOSE/peroxisomal ABC Transporter1; CNL, cinnamoyl-CoA ligase; PAL, phenylalanine ammonialyase; KAT, 3-ketoacyl CoA thiolase; TE, thioesterase.
Paper: Coordinated and High-Level Expression of Biosynthetic Pathway Genes Is Responsible for the Production of a Major Floral Scent Compound Methyl Benzoate in Hedychium coronarium. Yuechong Yue, et al. Front Plant Sci. 2021;12:650582. PMC8058416, F1
Pathway figure: Proposed pathway of methyl benzoate biosynthesis in H
